Reaction: O2 + 2-Oxoglutarate + Gibberellin A1 <-> CO2 + Succinate + 2beta-Hydroxygibberellin 1 (SABIO-RK)